Regulator: IL1F10
Type: protein
Organism: Homo sapiens
Identifier: Q8WWZ1
Protein name: Interleukin-1 family member 10

Targets:
- IL1F10 down-regulates the activity of IL1RL2 by binding. PMID 31736959
- IL1F10 down-regulates the activity of IL36RN by binding. PMID 31736959